Regulon: HrcA regulon
Species: Corynebacterium diphtheriae NCTC 13129
Database: RegPrecise 3
Biological process: Heat shock response
Effector: Heat shock
Regulator family: HrcA
Regulator locus tag: DIP1721
Regulog: HrcA - Corynebacteriaceae
Regulator type: Transcription factor
Regulation mode: repressor
Size: 3 genes in 2 operons
Method: comparative genomics reconstruction; positions are relative to the first gene's start codon

Regulated operons:
Operon groL2
  Sites: CTTGCACTCGTACCCGTAGACTGCTAA at -218 (score 6); TTAGCACTCGATCTAACCGAGTGCTAA at -184 (score 7.1)
  groL2 (DIP2020): Heat shock protein 60 family chaperone GroEL
Operon groS-groL1
  Site: CTGGCACTCTCAGGGGTAGAGTGCCAG at -124 (score 5.2)
  groS (DIP0575): Heat shock protein 60 family co-chaperone GroES
  groL1 (DIP0576): Heat shock protein 60 family chaperone GroEL
